Other_receptors;TNFNGF
Organism: Homo sapiens
Source: Surfaceome, subclasses

Members (24):
1. CD27, CD40, EDA2R, EDAR, FAS, LTBR, NGFR, RELT, TNFRSF10A, TNFRSF10C, TNFRSF10D, TNFRSF11A, TNFRSF13B, TNFRSF14, TNFRSF17, TNFRSF18, TNFRSF19, TNFRSF1A, TNFRSF1B, TNFRSF21, TNFRSF25, TNFRSF4, TNFRSF8, TNFRSF9